Phosphatidylethanolamine biosynthesis in Amoebophilus asiaticus (strain 5a2)

Class: Phospholipid metabolism

Sub-pathway: phosphatidylethanolamine from CDP-diacylglycerol
Step 2 of 2: Phosphatidylserine decarboxylase proenzyme, gene psd (Aasi_0794), UniProt B3ESH0, EC 4.1.1.65
  a 1,2-diacyl-sn-glycero-3-phospho-L-serine + H(+) = a 1,2-diacyl-sn-glycero-3-phosphoethanolamine + CO2 [RHEA:20828]
  Cofactors: pyruvate
  Location: Cell membrane; Peripheral membrane protein
  Function: Catalyzes the formation of phosphatidylethanolamine (PtdEtn) from phosphatidylserine (PtdSer).
  Evidence for the pathway: by sequence model
